Signed pathway graph from Reactome. Organism: Homo sapiens.

CD14 is released or formed from TLR4:MD2 complex, LPS complexed with CD14
LBP complexed with bacterial LPS is a complex of LBP, LPS
LPS bound to the signal-competent TLR4 complex is a complex of RP105:MD1, TLR4:MD2 complex, LPS complexed with CD14
Chlamydial HSP60 bound to TLR4 is a complex of UniProt:O84760 groEL, TLR4:MD2 complex

Genes (3): CD14, LBP, TLR4

Pathway: Toll Like Receptor 4 (TLR4) Cascade